Increased, activation of T (T) helper (h) type 2 cells leads to Increased, fibroblast proliferation and myofibroblast differentiation
Key event relationship 1706, AOP-Wiki
Upstream event: Increased, activation of T (T) helper (h) type 2 cells
Downstream event: Increased, fibroblast proliferation and myofibroblast differentiation

Part of:
- Substance interaction with the pulmonary resident cell membrane components leading to pulmonary fibrosis (AOP 173)

Description:
The wound healing process involves an inflammatory phase, during which the damage tissue/wound is provisionally filled with extracellular matrix (ECM). This phase is characterised by secretion of cytokines/chemokines, growth factors and recruitment of inflammatory cells, fibroblasts and endothelial cells. The activated T helper (Th)1/Th2 response and increased pool of specific cytokines and growth factors such as Interleukin (IL)-1β, IL-6, IL-13, and Transforming growth factor beta (TGF-β), induce fibroblast proliferation. Th type 2 (Th2) cells can directly stimulate fibroblasts to synthesise collagen with IL-1 and IL-13. Th2 cytokines IL-13 and IL-4, known to mediate the fibrosis process induce phenotypic transition of human fibroblasts (Hashimoto et al., 2001). IL-13 is shown to inhibit Matrix metalloproteinases (MMP)-mediated matrix degradation resulting in excessive collagen deposition by downregulating the synthesis and expression of matrix degrading MMPs. IL-13 is also suggested to induce TGF-β1 in macrophages and its absence results in reduced TGF-β1 expression and decrease in collagen deposition (Fichtner-Feigl et al., 2006). These cytokines are suggested to initiate polarisation of macrophages to the alternative phenotype (M2). Th2 cells that synthesise IL-4 and IL-13 induce synthesis of Arginase (Arg)-1 in M2 macrophages. The Arg-1 pathway stimulates synthesis of proline for collagen synthesis required for fibrosis (Barron and Wynn, 2011).

Biological plausibility:
The biological plausibility for this KER is high. There is a widely understood functional relationship between Th2 response related mediators, and their ability to induce proliferation and differentiation of fibroblasts (Shao et al., 2008; Wynn, 2004; Wynn, 2012).

Empirical evidence:
The empirical support for this KER is high. There is a plethora of dose and time response evidence, which show that Th2 cytokines induce the activation and proliferation of fibroblasts (Hashimoto et al., 2001; Lee et al., 2001; additional references can be found in Table 1).
A majority of the weight of evidence studies assess collagen synthesis as a proxy to fibroblast proliferation and myofibroblast differentiation. A few studies have shown that Th2 cytokine IL-4 stimulates fibroblast proliferation (Sempowski et al., 1994) and production of ECM components (Postlethwaite et al., 1992). In human studies, the progression of idiopathic pulmonary fibrosis (IPF) is also associated with a sustained IL-4 production (Ando et al., 1999; Wallace and Howie, 1999). Th2 cytokines induce expression and activity of TGF-β1, levels of which are elevated in bronchoalveolar lavage fluid (BALF) of patients suffering from lung interstitial diseases, is a potent inducer of myofibroblast differentiation and collagen synthesis (Kurosaka et al., 1998; Redington et al., 1997). Exposure of Signal transducer and activator of transcription 6 (STAT6) deficient mice to multi-walled carbon nanotubes (MWCNTs), suppressed acute lung inflammation, expression of Th2-mediated gene expression, reduced vimentin positive cells (a marker of fibroblasts), levels of collagen synthesis and reduced the overall fibrotic response to MWCNTs (Nikota et al., 2017). Mice deficient in IL-33r (St2, Th2 response cytokine) or mice treated with anti-IL33 antibody, showed reduced lung inflammation, reduced collagen production and fibrotic pathology induced by bleomycin. IL-33 deficient mice treated with bleomycin showed reduced levels of IL-1 and other pro-inflammatory cytokines. Mice administered exogenously with mature IL-33 enhanced bleomycin-induced lung inflammation, collagen synthesis and fibrotic lesions (Li et al., 2014).
Dose-Response Relationship:
In vivo and in vitro studies have demonstrated a dose-response relationship, at the higher dose of the stressor, Th2 cells leads to increased, fibroblast proliferation, and myofibroblast differentiation.
Lo Re et al. (2011) evaluated the role of regulatory T cells (Treg cells) in a mouse model of lung fibrosis induced by silica (SiO2) particles. SiO2 particles administered 2.5 mg per mouse by pharyngeal instillation induced an increase in the levels of CD4+Forkhead box p3 (Foxp3)+ regulatory T lymphocytes in lungs after 3 and 15 days of administration. Treg cells, purified from Foxp3-GFP transgenic mice administered with SiO2, stimulated lung fibroblast proliferation in vitro by producing Platelet derived growth factor subunit B (PDGF-B) and TGF-β in a dose-dependent manner. Moreover, these results indicated that the activation of Th2 response (KE4; Event 1499) was needed to activate fibroblast proliferation (KE5; Event 1500). They determined that effector T cells purified from SiO2-treated mice, in the absence of Treg cells, induced fibrosis by producing IL-4, suggesting that many T cell pathways lead to the fibroproliferative process.
Liu et al. (2011) investigated the role of Found in inflammatory zone 2 (FIZZ2) in pulmonary fibrosis in a rodent bleomycin model and the potential role of FIZZ2 in human fibrotic lung disease. FIZZ2 has been found in pulmonary fibrosis after 14 days of exposure to bleomycin in mice (2 U and 10 U/Kg) and in lung tissue from patients with IPF and nonspecific interstitial pneumonia. The expression was localized mainly to airway epithelial cells and alveolar epithelial cells (AECs), and to a lesser extent in alveolar macrophages and smooth muscle and endothelial cells. AECs were isolated from rats and humans, and they were exposed to 10 ng/ml rIL-4, rIL-13, rIL-17 and Interferon gamma (INF-γ). After 4 h, rIL-4 and rIL-13, induced FIZZ2 mRNA expression in rat lungs. After 8 h, rIL-13 increased FIZZ2 mRNA expression in rat lungs, and rIL-4 and IL-13 induced an expression of FIZZ2 MRNA in human lungs. These results indicate that FIZZ2 mRNA expression is driven by Th2-type cytokines. Mouse lung fibroblasts were isolated and treated with recombinant mouse FIZZ2 at different concentrations. Collagen I deposition was observed at 10 and 25 ng/ml, and Alpha-smooth muscle actin (α-SMA) was induced at 25, 50, and 200 ng/ml; meanwhile, cell proliferation was observed at 10, 25, and 50 ng/ml. These results suggested that FIZZ2 had direct profibrogenic activity. Furthermore, FIZZ2 acts as a chemoattractant for bone marrow (BM) cells, especially BM-derived CD11c+ dendritic cells. In knockout mice treated with bleomycin, a decrease in the FIZZ2 expression was seen, and the adverse effects produced by FIZZ2 decreased. The authors concluded that FIZZ2 is a Th2-associated multifunctional mediator which plays a role in fibroblast proliferation mediated via STAT6 signaling.
Temporal Relationship:
In vitro and in vivo studies have demonstrated that Th2 cells are activated prior to fibroblast proliferation and myofibroblast differentiation.
Dong et al. (2016) demonstrated that MWCNTs activated Th2 immune responses. Male C57BL/6J mice were administered with 40 µg/mouse MWCNTs by pharyngeal aspiration. On days 1, 3, and 7 post-exposure, an increase in the expression of Th2 cytokines (IL-4 and IL-3), as well as an induction of STAT6 and GATA Binding Protein 3 (GATA-3) was seen. At day 7, the presence of collagen I fibers was evident.
In another study, male Wistar rats were administered with 5 mg/kg bleomycin by intratracheal instillation. The inflammatory response was evaluated after 7, 14, and 28 days of exposure. Bleomycin increased hydroxyproline levels, total cell counts, and the expression of Nuclear Factor Kappa B (NF-κB) p65 in lung tissue. Collagen type I increased in a time-dependent manner. At day 7, the Th type 1 (Th1) response was suppressed, based on a decrease of Interferon gamma (IFN-γ) and an increase of IL-4 levels. Mice treated with hydrogen sulfide showed less intense effects than mice treated with bleomycin (Cao et al., 2014).
Yin et al. (2013) studied the role of IL-33 in cutaneous wound healing. Male BALB/c mice were injured on the dorsal skin and administered with murine recombinant IL-33 (1.0 µg/mouse). After 5 days of injury, M2 macrophage accumulation and mRNA expression of M2-associated genes increased (fibronectin and collagen). Collagen deposition increased in a time-dependent manner, and the percentage of wound closure and re-epithelization increased over 14 days. This study indicates that macrophage polarization, which is associated with KE4 (Event 1499) preceded the KE5 (Event 1500: fibroblast proliferation). IL-33 is essential for homeostasis and wound healing.
Wynes et al. (2004) evaluated the proliferative response associated with Th2 activation. Insulin-like growth factor-I (IGF-I) is a fibroblast growth and survival factor that has been implicated in the pathogenesis of IPF. The authors observed that mouse BM-derived macrophages from C3H/HeJ mice treated with IL-4 2 ng/ml for 26 h released IGF-I. CCL39 myofibroblasts, cultured with conditioned media from IL-4-treated macrophages, consumed IGF-1 and avoided apoptosis (caspase-3 activity reduced and pro-survival kinases Protein kinase B [Akt] and Extracellular signal-regulated kinase [ERK] were activated). The survival effect was lost when IGF was immunodepleted from macrophage-condition media with IGF-I-specific antibodies. These results indicate that a Th2 response conditions macrophages to release mediators which induce persistence of fibroblasts in a fibrotic setting.
Meziani et al. (2018) studied the role of large doses of radiation in promoting M2 macrophage polarization. In patients with thoracic malignancies and preoperative radiotherapy between 25 and 60 Gray (Gy), an infiltration of CD163+ macrophages was found in fibrotic areas. The pulmonary infiltration was characterized during radiation-induced lung fibrosis in a murine model. Female C57BL/6J mice were locally irradiated at the thorax with a dose rate of 1.08 Gy min-1. A single dose of 16 Gy was locally administered to the whole thorax. Infiltrating macrophages (IMs) and alveolar macrophages were isolated post-irradiation. They observed the number of Intercellular adhesion molecule 1 (Icam1)+ IMs transiently increased at day 6, and an increase number of CD206+ IMs at week 20 post-irradiation. At this time, Th1 cytokines decreased, and Metalloproteinase inhibitor 1 (TIMP-1) increased. Moreover, IMs express high levels of Arginase (Arg)-1. IMs were co-cultured with normal fibroblasts and increased the expression of α-SMA and TGF-β1. They found that IMs isolated from normal mouse lungs, activated in vitro with IL-13 and IL-4 for 24 h, were able to increase α-SMA levels. After 20 weeks, irradiation induced collagen deposition and an increase in the expression of TGF-β1, Plasminogen activator inhibitor 1 (PAI-1), and SMAD family member (Smad)2/3 phosphorylation in lung tissue. Depletion of tissue IMs by anti-Colony stimulating factor 1 receptor (CSF1R) after thoracic irradiation, blocks the observed effects.
Gibbons et al. (2011) studied the role of circulating monocytes and lung macrophages in the pathogenesis of lung fibrosis and the importance of M2 macrophages and Ly6Chi monocyte phenotype. Female C57Bl/6 mice were given 0.05 U bleomycin or 1X108 plaque forming unit (pfu) Adenoviral TGF-β (AdTGF-β) intratracheally. Bleomycin induced early fibrosis at day 18, progressive fibrosis at day 32, or resolving fibrosis at day 56. Bleomycin increased the expression of α-SMA and Collagen type I alpha 1 chain (Col1A1) at day 25. At this time point, they also found an increase in the level of Arg activity and Chitinase-like protein 3 (known as Ym1), and at day 32 an increase in the number of cells per field (markers of M2 macrophages). Macrophages isolated from patients with IPF showed CD163, a human marker of M2 macrophages. AdTGF-β induced an increase in BALF TGF-β at day 5, and collagen deposition at day 14. The administration of liposomal clodronate intratracheally (100 ml) at 10, 21-23 after exposure to bleomycin or AdTGF-β decreased fibrosis, collagen deposition and M2 macrophages. The depletion of circulating monocytes reduced fibrosis and M2 macrophages. It was found that Ly6Chi inflammatory monocytes were the direct precursor of the M2 lung macrophages.

Uncertainties and inconsistencies:
Due to multifarious functions of several cytokines involved in the process of inflammation and repair, the timing of when a pathway is intervened in an experiment is important in the assessment of the KER studies. For example, exposure to pro-fibrotic bleomycin stimulates IL-4 production during the acute inflammatory phase, which is suggested to limit the recruitment of T lymphocytes and production of damaging cytokines such as Tumor necrosis factor alpha (TNF-α), IFN-γ, and nitric oxide, playing a tissue protective role. However, production of IL- 4 during the chronic phase of tissue repair and healing, favors fibrosis manifestation. Treatment of IL4 -/- mice with low doses of bleomycin induced fewer fibrotic lesions compared to IL-4 +/+ mice. However, treatment of high doses of bleomycin induced more lethality in IL-4 -/- mice compared to the wild type mice (Huaux et al., 2003). Moreover, the KEs represented in AOP 173 can function in parallel in a positive feedback loop, perpetuating and magnifying the response at each stage. The resulting microenvironment may contain the same molecules in different proportions exhibiting different functions. Thus, the complexity of the process and the functional heterogeneity of the molecular players involved, makes it nearly impossible to establish KERs using a targeted deletion of one single gene or a pathway in a study, which is how most of the studies are designed.

References:
-
Ando M, Miyazaki E, Fukami T, Kumamoto T, Tsuda T. Interleukin-4-producing cells in idiopathic pulmonary fibrosis: an immunohistochemical study. Respirology. 1999 Dec;4(4):383-91. doi: 10.1046/j.1440-1843.1999.00209.x.
-
Barron L, Wynn TA. Fibrosis is regulated by Th2 and Th17 responses and by dynamic interactions between fibroblasts and macrophages. Am J Physiol Gastrointest Liver Physiol. 2011 May;300(5):G723-8. doi: 10.1152/ajpgi.00414.2010.
-
Cao H, Zhou X, Zhang J, Huang X, Zhai Y, Zhang X, Chu L. Hydrogen sulfide protects against bleomycin-induced pulmonary fibrosis in rats by inhibiting NF-κB expression and regulating Th1/Th2 balance. Toxicol Lett. 2014 Jan 30;224(3):387-94. doi: 10.1016/j.toxlet.2013.11.008.
-
Dong J, Ma Q. In vivo activation of a T helper 2-driven innate immune response in lung fibrosis induced by multi-walled carbon nanotubes. Arch Toxicol. 2016 Sep;90(9):2231-2248. doi: 10.1007/s00204-016-1711-1.
-
Fichtner-Feigl S, Strober W, Kawakami K, Puri RK, Kitani A. IL-13 signaling through the IL-13alpha2 receptor is involved in induction of TGF-beta1 production and fibrosis. Nat Med. 2006 Jan;12(1):99-106. doi: 10.1038/nm1332.
-
Gibbons MA, MacKinnon AC, Ramachandran P, Dhaliwal K, Duffin R, Phythian-Adams AT, van Rooijen N, Haslett C, Howie SE, Simpson AJ, Hirani N, Gauldie J, Iredale JP, Sethi T, Forbes SJ. Ly6Chi monocytes direct alternatively activated profibrotic macrophage regulation of lung fibrosis. Am J Respir Crit Care Med. 2011 Sep 1;184(5):569-81. doi: 10.1164/rccm.201010-1719OC.
-
Hashimoto S, Gon Y, Takeshita I, Maruoka S, Horie T. IL-4 and IL-13 induce myofibroblastic phenotype of human lung fibroblasts through c-Jun NH2-terminal kinase-dependent pathway. J Allergy Clin Immunol. 2001 Jun;107(6):1001-8. doi: 10.1067/mai.2001.114702.
-
Huaux F, Liu T, McGarry B, Ullenbruch M, Phan SH. Dual roles of IL-4 in lung injury and fibrosis. J Immunol. 2003 Feb 15;170(4):2083-92. doi: 10.4049/jimmunol.170.4.2083.
-
Kurosaka H, Kurosaka D, Kato K, Mashima Y, Tanaka Y. Transforming growth factor-beta 1 promotes contraction of collagen gel by bovine corneal fibroblasts through differentiation of myofibroblasts. Invest Ophthalmol Vis Sci. 1998 Apr;39(5):699-704.
-
Lee CG, Homer RJ, Zhu Z, Lanone S, Wang X, Koteliansky V, Shipley JM, Gotwals P, Noble P, Chen Q, Senior RM, Elias JA. Interleukin-13 induces tissue fibrosis by selectively stimulating and activating transforming growth factor beta(1). J Exp Med. 2001 Sep 17;194(6):809-21. doi: 10.1084/jem.194.6.809.
-
Li D, Guabiraba R, Besnard AG, Komai-Koma M, Jabir MS, Zhang L, Graham GJ, Kurowska-Stolarska M, Liew FY, McSharry C, Xu D. IL-33 promotes ST2-dependent lung fibrosis by the induction of alternatively activated macrophages and innate lymphoid cells in mice. J Allergy Clin Immunol. 2014 Dec;134(6):1422-1432.e11. doi: 10.1016/j.jaci.2014.05.011.
-
Liu T, Baek HA, Yu H, Lee HJ, Park BH, Ullenbruch M, Liu J, Nakashima T, Choi YY, Wu GD, Chung MJ, Phan SH. FIZZ2/RELM-β induction and role in pulmonary fibrosis. J Immunol. 2011 Jul 1;187(1):450-61. doi: 10.4049/jimmunol.1000964.
-
Lo Re S, Lecocq M, Uwambayinema F, Yakoub Y, Delos M, Demoulin JB, Lucas S, Sparwasser T, Renauld JC, Lison D, Huaux F. Platelet-derived growth factor-producing CD4+ Foxp3+ regulatory T lymphocytes promote lung fibrosis. Am J Respir Crit Care Med. 2011 Dec 1;184(11):1270-81. doi: 10.1164/rccm.201103-0516OC.
-
Meziani L, Mondini M, Petit B, Boissonnas A, Thomas de Montpreville V, Mercier O, Vozenin MC, Deutsch E. CSF1R inhibition prevents radiation pulmonary fibrosis by depletion of interstitial macrophages. Eur Respir J. 2018 Mar 1;51(3):1702120. doi: 10.1183/13993003.02120-2017.
-
Nikota J, Banville A, Goodwin LR, Wu D, Williams A, Yauk CL, Wallin H, Vogel U, Halappanavar S. Stat-6 signaling pathway and not Interleukin-1 mediates multi-walled carbon nanotube-induced lung fibrosis in mice: insights from an adverse outcome pathway framework. Part Fibre Toxicol. 2017 Sep 13;14(1):37. doi: 10.1186/s12989-017-0218-0.
-
Postlethwaite AE, Holness MA, Katai H, Raghow R. Human fibroblasts synthesize elevated levels of extracellular matrix proteins in response to interleukin 4. J Clin Invest. 1992 Oct;90(4):1479-85. doi: 10.1172/JCI116015.
-
Redington AE, Madden J, Frew AJ, Djukanovic R, Roche WR, Holgate ST, Howarth PH. Transforming growth factor-beta 1 in asthma. Measurement in bronchoalveolar lavage fluid. Am J Respir Crit Care Med. 1997 Aug;156(2 Pt 1):642-7. doi: 10.1164/ajrccm.156.2.9605065.
-
Sempowski GD, Beckmann MP, Derdak S, Phipps RP. Subsets of murine lung fibroblasts express membrane-bound and soluble IL-4 receptors. Role of IL-4 in enhancing fibroblast proliferation and collagen synthesis. J Immunol. 1994 Apr 1;152(7):3606-14.
-
Shao DD, Suresh R, Vakil V, Gomer RH, Pilling D. Pivotal Advance: Th-1 cytokines inhibit, and Th-2 cytokines promote fibrocyte differentiation. J Leukoc Biol. 2008 Jun;83(6):1323-33. doi: 10.1189/jlb.1107782.
-
Wallace WA, Howie SE. Immunoreactive interleukin 4 and interferon-gamma expression by type II alveolar epithelial cells in interstitial lung disease. J Pathol. 1999 Mar;187(4):475-80. doi: 10.1002/(SICI)1096-9896(199903)187:4<475::AID-PATH268>3.0.CO;2-N.
-
Wynes MW, Frankel SK, Riches DW. IL-4-induced macrophage-derived IGF-I protects myofibroblasts from apoptosis following growth factor withdrawal. J Leukoc Biol. 2004 Nov;76(5):1019-27. doi: 10.1189/jlb.0504288.
-
Wynn TA. Fibrotic disease and the T(H)1/T(H)2 paradigm. Nat Rev Immunol. 2004 Aug;4(8):583-94. doi: 10.1038/nri1412.
-
Wynn TA, Ramalingam TR. Mechanisms of fibrosis: therapeutic translation for fibrotic disease. Nat Med. 2012 Jul 6;18(7):1028-40. doi: 10.1038/nm.2807.
-
Yin H, Li X, Hu S, Liu T, Yuan B, Gu H, Ni Q, Zhang X, Zheng F. IL-33 accelerates cutaneous wound healing involved in upregulation of alternatively activated macrophages. Mol Immunol. 2013 Dec;56(4):347-53. doi: 10.1016/j.molimm.2013.05.225.